2 reactions in ModelSEED biochemistry, ordered through shared intermediates.

1. L-Lysine:NAD+ 6-oxidoreductase (deaminating) (rxn00309): H2O + NAD + L-Lysine <=> NADH + NH3 + H+ + Allysine. EC 1.4.1.18; dG'0 9.5 +/- 0.6 kcal/mol (eQuilibrator)
2. (S)-2-Amino-6-oxohexanoate hydro-lyase (spontaneous) (rxn01664): H2O + H+ + delta1-Piperideine-6-L-carboxylate <=> Allysine. EC 1.4.1.18

These steps belong to the MetaCyc pathway L-lysine degradation VIII.
Classes: L-lysine Degradation; Proteinogenic Amino Acid Degradation; Amino Acid Degradation; Degradation/Utilization/Assimilation
Contained in: superpathway of L-lysine degradation